Organism: Homo sapiens

Regulation collected from pathway and interaction resources:
1. Signalling regulators without a cited paper, each acts on [this gene product]: LY6G5C [EMBRACE, Fantom5, STRING, iTALK]

Intercellular roles and location: cell surface, intracellular, plasma membrane, plasma membrane transmembrane, receptor, transmembrane

Target: PGAP6
Identifier: Q9HCN3
Protein name: Post-GPI attachment to proteins factor 6